N-acetyl-L-arginine
Salmo salar, Comparative Toxicogenomics Database, MeSH C000015

Effects on cell and tissue processes:
- [Dichlorodiphenyl Dichloroethylene affects regulation of cellular amino acid metabolic process] which results in decreased abundance of N-acetyl-L-arginine, in Hepatocytes, Cells, Cultured (PMID 29148584)
